Stellata-2,6,19-triene
KEGG compound C21703

[Reactions]
- all-trans-Pentaprenyl diphosphate <=> Stellata-2,6,19-triene + Diphosphate (R11843, EC 4.2.3.178)
